MNXR186242: acyl-CoA:acyl-CoA alkyltransferase

Reaction: 2 decanoyl-CoA (MNXM1092836) + H2O (WATER) = H(+) (MNXM1) + 2 CoA (MNXM727276) + (2R)-2-octyl-3-oxododecanoate (MNXM818410)
Mass and charge balanced.
Compounds:
- decanoyl-CoA (MNXM1092836; chebi:61430), C31H50N7O17P3S, charge -4, SMILES CCCCCCCCCC(=O)SCCNC(=O)CCNC(=O)[C@H](O)C(C)(C)COP(=O)([O-])OP(=O)([O-])OC[C@H]1O[C@@H](N2C=NC3=C2N=CN=C3N)[C@H](O)[C@@H]1OP(=O)([O-])[O-]
- H2O (WATER; mnx:WATER), H2O, charge 0, SMILES [H]O[H]
- H(+) (MNXM1; mnx:PROTON), H, charge 1, SMILES [H+]
- CoA (MNXM727276; chebi:57287), C21H32N7O16P3S, charge -4, SMILES CC(C)(COP(=O)([O-])OP(=O)([O-])OC[C@H]1O[C@@H](N2C=NC3=C2N=CN=C3N)[C@H](O)[C@@H]1OP(=O)([O-])[O-])[C@@H](O)C(=O)NCCC(=O)NCCS
- (2R)-2-octyl-3-oxododecanoate (MNXM818410; metacycM:CPD-19860), C20H37O3, charge -1, SMILES CCCCCCCCCC(=O)[C@@H](CCCCCCCC)C(=O)[O-]
EC numbers: 2.3.3.20 (acyl-CoA:acyl-CoA alkyltransferase)

The same reaction in each source database:
- MetaCyc RXN-18567: 2 decanoyl-CoA + H2O => (2R)-2-octyl-3-oxododecanoate + 2 coenzyme A + H+
- ModelSEED rxn45332: H2O + 2 Decanoyl-CoA = 2 CoA + H+ + (2R)-2-octyl-3-oxododecanoate
